A KEGG ortholog group

## Pathways
- Cell adhesion molecules (map04514)
- IgSF CAM signaling (map04517)

## Diseases
- Familial adult myoclonic epilepsy (H02213)

## Functional classification
- KEGG Orthology (KO) > Brite Hierarchies > Protein families: signaling and cellular processes > Cell adhesion molecules
- KEGG Orthology (KO) > Brite Hierarchies > Protein families: signaling and cellular processes > Glycosylphosphatidylinositol (GPI)-anchored proteins
- Cell adhesion molecules > Immunoglobulin superfamily > Contactins
- Glycosylphosphatidylinositol (GPI)-anchored proteins > Others

The ortholog described above: contactin 2
KEGG ortholog K06760
Symbol: CNTN2

## Genes in model organisms
- Homo sapiens (human): CNTN2
- Mus musculus (house mouse): Cntn2
- Rattus norvegicus (rat): Cntn2
- Danio rerio (zebrafish): cntn2

## References
- Hasler TH et al. cDNA cloning, structural features, and eucaryotic expression of human TAG-1/axonin-1. Eur J Biochem 211:329-39 (1993) PMID:8425542
- Stogmann E et al. Autosomal recessive cortical myoclonic tremor and epilepsy: association with a mutation in the potassium channel associated gene CNTN2. Brain 136:1155-60 (2013) doi:10.1093/brain/awt068
